Type: protein
Organism: Homo sapiens

Curated causal relations that act on it:
1. BLM (RecQ-like DNA helicase BLM) up-regulates the activity of [this protein] by binding.
  Evidence (PMID 23708797; Homo sapiens, U2-OS cell): Here, we demonstrate that the ubiquitin/SUMO-dependent DNA damage response (UbS-DDR), controlled by the E3 ligases RNF8/RNF168, triggers BLM recruitment to sites of replication fork stalling via ubiquitylation in the N-terminal region of BLM and subsequent BLM binding to the ubiquitin-interacting motifs of .

Regulated entity: UIMC1
Identifier: Q96RL1
Protein name: BRCA1-A complex subunit RAP80